XBP1
Type: protein
Organism: Homo sapiens
Identifier: P17861-2
Protein name: X-box-binding protein 1

Targets:
- XBP1 up-regulates Chaperone-mediated protein folding (phenotype) (indirect). PMID 15598891
- XBP1 down-regulates Unfolded_Proteins (stimulus) (indirect). PMID 15598891